thiamine(1+) diphosphate(3-) (Homo sapiens): relations recorded in PANTHER
Pathway Commons derived these pairs by rule from the database's reactions. Any PMIDs belong to those reactions, and may not test the pair.

thiamine(1+) diphosphate(3-) is produced from thiamine(1+) triphosphate [PMID 11827967].
thiamine(1+) diphosphate(3-) is used to produce thiamine phosphate.